Organism: Bos taurus
Source: CORUM
Purification: blue native page; prediction
Reference: PMID 15317750

Subunits (16):
- NDUFB8 (NADH:ubiquinone oxidoreductase subunit B8): NADH dehydrogenase [ubiquinone] 1 beta subcomplex subunit 8, mitochondrial
- NDUFB1 (NADH:ubiquinone oxidoreductase subunit B1): NADH dehydrogenase [ubiquinone] 1 beta subcomplex subunit 1
- NDUFB4 (NADH:ubiquinone oxidoreductase subunit B4): NADH dehydrogenase [ubiquinone] 1 beta subcomplex subunit 4
- NDUFB6 (NADH:ubiquinone oxidoreductase subunit B6): NADH dehydrogenase [ubiquinone] 1 beta subcomplex subunit 6
- MT-ND5: NADH-ubiquinone oxidoreductase chain 5
- NDUFC2 (NADH:ubiquinone oxidoreductase subunit C2): NADH dehydrogenase [ubiquinone] 1 subunit C2
- NDUFB11 (NADH:ubiquinone oxidoreductase subunit B11): NADH dehydrogenase [ubiquinone] 1 beta subcomplex subunit 11, mitochondrial
- NDUFB5 (NADH:ubiquinone oxidoreductase subunit B5): NADH dehydrogenase [ubiquinone] 1 beta subcomplex subunit 5, mitochondrial
- ND4 (NADH dehydrogenase subunit 4): NADH-ubiquinone oxidoreductase chain 4
- NDUFB9 (NADH:ubiquinone oxidoreductase subunit B9): NADH dehydrogenase [ubiquinone] 1 beta subcomplex subunit 9
- NDUFAB1 (NADH:ubiquinone oxidoreductase subunit AB1): Acyl carrier protein, mitochondrial
- NDUFB2 (NADH:ubiquinone oxidoreductase subunit B2): NADH dehydrogenase [ubiquinone] 1 beta subcomplex subunit 2, mitochondrial
- NDUFB10 (NADH:ubiquinone oxidoreductase subunit B10): NADH dehydrogenase [ubiquinone] 1 beta subcomplex subunit 10
- COXFA4 (cytochrome c oxidase associated subunit FA4): Cytochrome c oxidase subunit NDUFA4
- NDUFB7 (NADH:ubiquinone oxidoreductase subunit B7): NADH dehydrogenase [ubiquinone] 1 beta subcomplex subunit 7
- NDUFB3 (NADH:ubiquinone oxidoreductase subunit B3): NADH dehydrogenase [ubiquinone] 1 beta subcomplex subunit 3

Complex: Respiratory chain complex I (beta subunit) mitochondrial
Complex I couples the transfer of two electrons from NADH to ubiquinone to the translocation of four protons across the mitochondrial inner membrane.Complex I is an L-shaped molecule with one arm embedded in the mitochondrial inner membane and one arm protruding into the matrix, the peripheral arm.The assembly of complex I is a semi-sequential process in which different preassembled subcomplexes are joined to form the holoenzyme. The authors found an additional 10.6K component that could not be identified.
Synonyms: NADH:ubiquinone oxidoreductase (EC 1.6.5.3) beta subunit
Functions: protein complex assembly; hydrogen transport; respiratory electron transport chain; mitochondrial inner membrane; oxidative phosphorylation; aerobic respiration
